Ubiquinone biosynthesis in Rickettsia prowazekii (strain Madrid E)

Class: Cofactor biosynthesis

Member: Ubiquinone/menaquinone biosynthesis C-methyltransferase UbiE, gene ubiE (RP680), UniProt Q9ZCP3, EC 2.1.1.163, 2.1.1.201
  a 2-demethylmenaquinol + S-adenosyl-L-methionine = a menaquinol + S-adenosyl-L-homocysteine + H(+) [RHEA:42640]
  a 2-methoxy-6-(all-trans-polyprenyl)benzene-1,4-diol + S-adenosyl-L-methionine = a 5-methoxy-2-methyl-3-(all-trans-polyprenyl)benzene-1,4-diol + S-adenosyl-L-homocysteine + H(+) [RHEA:28286]
  Evidence for the pathway: by sequence model
Member: Ubiquinone biosynthesis O-methyltransferase, gene ubiG (RP622), UniProt Q9ZCT9, EC 2.1.1.222, 2.1.1.64
  a 3-demethylubiquinol + S-adenosyl-L-methionine = a ubiquinol + S-adenosyl-L-homocysteine + H(+) [RHEA:44380]
  a 3-(all-trans-polyprenyl)benzene-1,2-diol + S-adenosyl-L-methionine = a 2-methoxy-6-(all-trans-polyprenyl)phenol + S-adenosyl-L-homocysteine + H(+) [RHEA:31411]
  Evidence for the pathway: by sequence model
